Caption: Co‐expression of the Mtr and flavin biosynthesis pathways. a) Schematic of an E. coli cell expressing both a flavin biosynthesis pathway and the Mtr pathway across the inner membrane, periplasm, and outer membrane. The schematic is not drawn to scale; the substrates, proteins, membranes, and periplasmic space have been exaggerated to emphasize the related mechanisms. b) Overview of the flavin biosynthesis pathway expressed in this study. Genes encoding enzymes catalyzing a given reaction are denoted next to the arrows between the metabolites. c) Illustration of plasmids used in this study, including the promoters (ptet, T7, proD), origins of replication (p15A, ColE1, CloDF13), and antibiotic resistance genes (ChlR–chloramphenicol, KanR–kanamycin, AmpR–ampicillin). Expressed genes of interest are illustrated by arrows above the corresponding plasmids
Paper: Flavin Biosynthesis Enhances Extracellular Electron Transfer in Bioengineered Escherichia coli
. Mohammed Mouhib, et al. Adv Sci (Weinh). 2026 Jan;13(2). PMC12786374, F1
Pathway figure: Co‐expression of the Mtr and flavin biosynthesis pathways
